Left side:
- a 1,N(6)-etheno-2'-deoxyadenosine in double-stranded DNA: GENERIC:17903; reactive part 1,N(6)-etheno-dAMP residue (CHEBI:189583)
- 2-oxoglutarate [2-oxoglutarate(2−)]: CHEBI:16810; formula C5H4O5, charge -2; SMILES O=C([O-])CCC(=O)C(=O)[O-]
- O2 [dioxygen]: CHEBI:15379; formula O2, charge 0; SMILES O=O
- H2O [water]: CHEBI:15377; formula H2O, charge 0; SMILES O
Right side:
- a 2'-deoxyadenosine in double-stranded DNA: GENERIC:17897; reactive part dAMP residue (CHEBI:90615)
- glyoxal: CHEBI:34779; formula C2H2O2, charge 0; SMILES O=CC=O
- succinate [succinate(2−)]: CHEBI:30031; formula C4H4O4, charge -2; SMILES O=C([O-])CCC(=O)[O-]
- CO2 [carbon dioxide]: CHEBI:16526; formula CO2, charge 0; SMILES O=C=O
Reaction SMILES (left to right): *O[C@H]1C[C@H](N2C=NC3=C2N=CN2/C=C\N=C\32)O[C@@H]1COP(*)(=O)[O-].O=C([O-])CCC(=O)C(=O)[O-].O=O.[H]O[H]>>*O[C@H]1C[C@H](N2C=NC3=C2N=CN=C3N)O[C@@H]1COP(*)(=O)[O-].[H]C(=O)C([H])=O.O=C([O-])CCC(=O)[O-].O=C=O
Status: approved, chemically balanced.

Enzymes curated in Swiss-Prot (3 proteins, 3 organisms):
- Homo sapiens (Human): ALKBH2, DNA oxidative demethylase ALKBH2 (Q6NS38; physiological direction left-to-right; experimental; PMID:25797601)
- Mus musculus (Mouse): Alkbh2, DNA oxidative demethylase ALKBH2 (Q6P6J4; physiological direction left-to-right; experimental; PMID:18519673)
- Bos taurus (Bovine): ALKBH2, DNA oxidative demethylase ALKBH2 (Q58DM4; physiological direction left-to-right; by similarity)

Literature: PMID:18519673, PMID:25797601, PMID:34500720

These participants make up RHEA:70463: a 1,N(6)-etheno-2'-deoxyadenosine in double-stranded DNA + 2-oxoglutarate + O2 + H2O = a 2'-deoxyadenosine in double-stranded DNA + glyoxal + succinate + CO2
Cross-references: EcoCyc RXN0-7275; MetaCyc RXN0-7275
